phycourobilin biosynthesis

Organisms with evidence: Gloeobacter violaceus, Pseudomonas aeruginosa, Neisseria meningitidis, Synechocystis sp. PCC 6803, Arabidopsis thaliana, Corynebacterium diphtheriae, Nostoc sp. PCC 7120 = FACHB-418, Parasynechococcus marenigrum WH 8102, Prochlorococcus phage P-SSM2, Synechococcus sp. WH 8020
Source: MetaCyc
The source copy stores no step order; order and directions below are inferred from shared metabolites.

Steps:
1. protoheme + 3 oxygen + 6 reduced ferredoxin [iron-sulfur] cluster + 8 H+ => (Z,Z)-biliverdin-IX α + Fe2+ + carbon monoxide + 6 oxidized ferredoxin [iron-sulfur] cluster + 3 H2O (EC 1.14.15.20; RXN-17523)
   enzyme: heme oxygenase [Gloeobacter violaceus], encoded by ho1 (Q7NNK1)
   enzyme: heme oxygenase [Pseudomonas aeruginosa], encoded by bphO (Q9HWR4); cofactors: heme b
   enzyme: heme oxygenase [Neisseria meningitidis], encoded by hemO (Q9RGD9); cofactors: heme b
   enzyme: heme oxygenase [Synechocystis sp. PCC 6803], encoded by pbsA1 (sll1184)
   enzyme: heme oxygenase, gene not recorded
   enzyme: heme oxygenase [Arabidopsis thaliana], encoded by HO1 (At2g26670), HO3 (At1g69720), HO4 (At1g58300); located in chloroplast
   enzyme: heme oxygenase [Corynebacterium diphtheriae], encoded by hmuO (DIP1669); cofactors: heme b
   enzyme: heme oxygenase [Nostoc sp. PCC 7120], encoded by pbsA1 (all1897)
   enzyme: heme oxygenase [Parasynechococcus marenigrum WH 8102], encoded by ho1 (Q7U9T2)
   enzyme: heme oxygenase [Prochlorococcus phage P-SSM2], encoded by ho1
2. (Z,Z)-biliverdin-IX α + 2 reduced ferredoxin [iron-sulfur] cluster + 2 H+ => 15,16-dihydrobiliverdin + 2 oxidized ferredoxin [iron-sulfur] cluster (EC 1.3.7.2; 1.3.7.2-RXN)
   enzyme: 15,16-dihydrobiliverdin:ferredoxin oxidoreductase [Parasynechococcus marenigrum WH 8102], encoded by pebA (SYNW2020)
   enzyme: 15,16-dihydrobiliverdin:ferredoxin oxidoreductase [Synechococcus sp. WH 8020], encoded by pebA (Q02189)
3. 15,16-dihydrobiliverdin + 2 reduced ferredoxin [iron-sulfur] cluster + 2 H+ => (3Z)-phycoerythrobilin + 2 oxidized ferredoxin [iron-sulfur] cluster (EC 1.3.7.3; 1.3.7.3-RXN)
   enzyme: phycoerythrobilin:ferredoxin oxidoreductase [Parasynechococcus marenigrum WH 8102], encoded by pebB (SYNW2021)
   enzyme: phycoerythrobilin:ferredoxin oxidoreductase [Synechococcus sp. WH 8020], encoded by pebB (Q02190)
4. (3Z)-phycoerythrobilin => (2R,3E)-phycoerythrobilin (EC 5.2.1.-; RXN-15985; spontaneous)
5. an apo-[C-phycocyanin α-subunit] + (2R,3E)-phycoerythrobilin => [R-phycocyanin V α-subunit]-Cys84-phycourobilin (EC 4.4.1.33; RXN-15990)
   enzyme: R-phycocyanin V α-subunit:phycourobilin lyase/isomerase [Parasynechococcus marenigrum WH 8102], encoded by rpcG (Q7U4P2)

Genes (11): ho1, bphO, hemO, pbsA1, HO1, hmuO, HO3, HO4, pebA, pebB, rpcG

Identifier: PWY-7579
Pathway class: Phycobilin Biosynthesis
Expected taxonomic range: Cyanobacteriota
Key reactions: [C-phycocyanin alpha-subunit]:phycourobilin lyase/isomerase
